# Peramivir (USAN/INN)
KEGG drug D03829
Also called: Peramivir hydrate (JAN); Rapivab (TN)

[Properties]
- Formula: C15H28N4O4. 3H2O
- Exact mass: 382.2427
- Mol weight: 382.45

[Efficacy]
- Antiviral, Neuraminidase inhibitor

[Diseases]
- Influenza

[Targets]
- Influenza A/B virus neuraminidase

[Pathways of the targets]
- Viral genome structure (ko03230)
- Influenza A (ko05164)

[Class]
- Antiviral
- DG03029  Anti-influenza virus agent
- DG02842  Neuraminidase inhibitor

[Classification]
- Anatomical Therapeutic Chemical (ATC) classification > J ANTIINFECTIVES FOR SYSTEMIC USE > J05 ANTIVIRALS FOR SYSTEMIC USE > J05A DIRECT ACTING ANTIVIRALS > J05AH Neuraminidase inhibitors > J05AH03 Peramivir
- USP drug classification > Antivirals > Anti-influenza Agents > Peramivir
- Therapeutic category of drugs in Japan > 6  Agents against pathologic organisms and parasites > 62  Chemotherapeutics > 625  Antivirals > 6250  Antivirals
- Drug groups > Antiviral > DG03029  Anti-influenza virus agent > DG02842  Neuraminidase inhibitor
- Drug classes > Antiviral > DG03029  Anti-influenza virus agent
- Antimicrobials > Antivirals > Virus release inhibitor > Neuraminidase inhibitor
- Antimicrobials abbreviations > Antivirals > Virus release inhibitor > Neuraminidase inhibitor
- New drug approvals in the USA [br08319.html] > New molecular entities and new therapeutic biological products
- New drug approvals in Europe [br08329.html] > European public assessment reports (EPAR) authorised medicine
- New drug approvals in Japan [br08318.html] > Drugs with new active ingredients
- New drug approvals in the USA, Europe and Japan [br08328.html] > Approval dates by FDA, EMA and PMDA

[Comment]
- Therapeutic category: 6250
- ATC code: J05AH03
- Product: D03829<JP/US>

[Cross-references]
- PubChem: 17397915
- LigandBox: D03829
